iodopravadoline
organism not stated, Comparative Toxicogenomics Database, MeSH C094023

Interactions in context:
- iodopravadoline binds to and results in decreased activity of CNR2 protein (PMID 16775503, 17041005, 17583570)
- [iodopravadoline binds to and results in decreased activity of CNR2 protein] which results in decreased susceptibility to 1,1-dimethylbutyl-1-deoxy-Delta(9)-THC (PMID 22119709)

Effects on cell and tissue processes:
- iodopravadoline inhibits the reaction [[anandamide results in increased activity of CNR2 protein] which affects cellular calcium ion homeostasis], in CHO Cells (PMID 31901889)
- iodopravadoline inhibits the reaction [[celastrol results in increased activity of CNR2 protein] which affects cellular calcium ion homeostasis], in CHO Cells (PMID 31901889)
